7,8-dihydroneopterin triphosphate biosynthesis in Burkholderia pseudomallei (strain 1106a)

Class: Cofactor biosynthesis

Sub-pathway: 7,8-dihydroneopterin triphosphate from GTP
Step 1 of 1: GTP cyclohydrolase FolE2, gene folE2 (BURPS1106A_A2391), UniProt A3P7W3, EC 3.5.4.16
  GTP + H2O = 7,8-dihydroneopterin 3'-triphosphate + formate + H(+) [RHEA:17473]
  Function: Converts GTP to 7,8-dihydroneopterin triphosphate.
  Evidence for the pathway: by sequence model
